A lipid-related gene of Danio rerio (LIPID MAPS Proteome Database).

Function: Sodium-dependent lysophosphatidylcholine (LPC) symporter, which plays an essential role for blood-brain barrier formation and function. Specifically expressed in endothelium of the blood-brain barrier of micro-vessels and transports LPC into the brain. Transport of LPC is essential because it constitutes the major mechanism by which docosahexaenoic acid (DHA), an omega- 3 fatty acid that is essential for normal brain growth and cognitive function, enters the brain. Transports LPC carrying long-chain fatty acids such LPC oleate and LPC palmitate with a minimum acyl chain length of 14 carbons. Does not transport docosahexaenoic acid in unesterified fatty acid. Specifically required for blood-brain barrier formation and function, probably by mediating lipid transport (By similarity). {ECO:0000250}.
Similarity: Belongs to the major facilitator superfamily. {ECO:0000305}.
Subcellular Location: Cell membrane {ECO:0000250}; Multi-pass membrane protein {ECO:0000250}.
GO function: phospholipid transporter activity (ISS); symporter activity (ISS)
GO process: establishment of blood-brain barrier (ISS); fatty acid transport (ISS); lipid transport across blood brain barrier (ISS); phospholipid transport (ISS); transcytosis (ISS); transmembrane transport (ISS)
GO component: integral component of plasma membrane (ISS)
Domains: MFS_dom_general_subst_transpt

Name of this entry: mfsd2ab, major facilitator superfamily domain containing 2ab (Danio rerio).